CDKN2B: pathway-derived functional interactions
Reactome functional interaction network. Organism: Homo sapiens.

- CDKN2B inhibits (-) [inhibition] CCND1.
- CDKN2B is acted on by [expression control] SMAD1, SMAD4, SP1, SP3.
- CDKN2B is functionally linked, without direction, to [same complex, same reaction, shared input] CDK4, CDK6.